A compound

## Properties
Formula: C12H16NO7
Exact mass: 286.0927
Mol weight: 286.26

## Reactions
UDP-glucose + Nicotinate <=> UDP + this compound (R01722, EC 2.4.1.196)

This compound is N-Glucosylnicotinate.
KEGG compound C03003

## Cross-references
PubChem: 5912
ChEBI: 49124
NIKKAJI: J704.822J
